EC 1.1.1.354: farnesol dehydrogenase (NAD+) (BRENDA)
Reaction: (2E,6E)-farnesol + NAD+ = (2E,6E)-farnesal + NADH + H+
Class: Oxidoreductases > Acting on the CH-OH group of donors > With NAD+ or NADP+ as acceptor
Synonyms: farnesol dehydrogenase, GeDH, NAD+-farnesol dehydrogenase

Protein in Carpoglyphus lactis: gedh (B2NI94) [Noge 2008]
Natural substrates and products in Carpoglyphus lactis: (2E,6E)-farnesol + NAD+ -> (2E,6E)-farnesal + NADH + H+ (key enzyme in biosynthesis of the alarm pheromone neral) [Noge 2008]
Substrates and products in Carpoglyphus lactis: (2E,6E)-farnesol + NAD+ -> (2E,6E)-farnesal + NADH + H+ (50% of the activity compared to geraniol) [Noge 2008]; 3-methyl-2-buten-1-ol + NAD+ -> 3-methyl-2-butenal + NADH + H+ (4.3% of the activity compared to geraniol) [Noge 2008]; citronellol + NAD+ -> ? (4.3% of the activity compared to geraniol) [Noge 2008]; geraniol + NAD+ -> geranial + NADH + H+ (nerol, the geometrical isomer of geraniol is inactive. The enzyme cannot use NADP+ as cofactor) [Noge 2008]; straight-chain alcohols such as 1-octanol, 2-buten-1-ol, 1-butanol and ethanol serve as poor substrates [Noge 2008]
Cofactors in Carpoglyphus lactis: NAD+ (the enzyme cannot use NADP+ as cofactor) [Noge 2008]
KM in Carpoglyphus lactis: 0.051 mM for geraniol (pH 8.5, 22°C) [Noge 2008]; 0.0595 mM for NAD+ (pH 8.5, 22°C) [Noge 2008]
kcat in Carpoglyphus lactis: 2996 s-1 for geraniol (pH 8.5, 22°C) [Noge 2008]
kcat/KM in Carpoglyphus lactis: 58400 mM-1 s-1 for geraniol (pH 8.5, 22°C) [Noge 2008]
Specific activity in Carpoglyphus lactis: 31 µmol/min/mg (pH 8.5, 22°C) [Noge 2008]
Function in Carpoglyphus lactis: physiological function (key enzyme in biosynthesis of the alarm pheromone neral) [Noge 2008]
Subunits in Carpoglyphus lactis: monomer (1 * 40630, calculated from sequence) [Noge 2008]; monomer (1 * 42800, SDS-PAGE) [Noge 2008]
Molecular weight in Carpoglyphus lactis: 40630 Da (1 * 40630, calculated from sequence) [Noge 2008]; 42800 Da (1 * 42800, SDS-PAGE) [Noge 2008]
pH optimum in Carpoglyphus lactis: 9 [Noge 2008]
pH range in Carpoglyphus lactis: 8-10.5 (pH 8.0: about 75% of maximal activity, pH 10.5: about 35% of maximal activity) [Noge 2008]
Temperature optimum in Carpoglyphus lactis: 25 °C [Noge 2008]
Temperature range in Carpoglyphus lactis: 5-60 °C (5°C: about 50% of maximal activity, 60°C: about 50% of maximal activity) [Noge 2008]
Names used in Carpoglyphus lactis: GeDH [Noge 2008]; NAD+-farnesol dehydrogenase [Noge 2008]

Protein in Arabidopsis thaliana: FLDH (Q9SZB3) [Bhandari 2010]
Substrates and products in Arabidopsis thaliana: (2E,6E)-farnesol + NAD+ => (2E,6E)-farnesal + NADH + H+ (highest affinity for the active site of the FLDH enzyme, FLDH-encoded enzyme does not exhibit appreciable farnesal reductase activity) [Bhandari 2010]; geraniol + NAD+ -> geranial + NADH + H+ [Bhandari 2010]; geranylgeraniol + NAD+ -> ? + NADH + H+ [Bhandari 2010]
Cofactors in Arabidopsis thaliana: NAD+ (no oxidation observed in the presence of NADP+) [Bhandari 2010]
Function in Arabidopsis thaliana: physiological function (results suggest that FLDH is a negative regulator of ABA signaling) [Bhandari 2010]
Expression in Arabidopsis thaliana: down-regulated (FLDH expression is repressed by exogenous abscisic acid and FLDH expression negatively regulates ABA signaling) [Bhandari 2010]; up-regulated (expression is increased in mutants with T-DNA insertions in the FLDH 5' flanking region indicating that both T-DNA insertions disrupt a cis-acting negative regulatory element in the FLDH promoter) [Bhandari 2010]
Cloning in Arabidopsis thaliana: overexpression of recombinant Arabidopsis farnesol dehydrogenase activity in Saccharomyces cerevisiae strain SM1058 using pCL196 plasmid [Bhandari 2010]
Names used in Arabidopsis thaliana: farnesol dehydrogenase [Bhandari 2010]

Protein in Manduca sexta: studied in [Baker 1983]
Natural substrates and products in Manduca sexta: (2E,6E)-farnesol + NAD+ -> (2E,6E)-farnesal + NADH + H+ [Baker 1983]
Cofactors in Manduca sexta: NAD+ (dependent on NAD+, cannot be replaced by NADP+) [Baker 1983]
Source tissue in Manduca sexta: adult [Baker 1983]; corpora allata [Baker 1983]; larva [Baker 1983]

References:
[Noge 2008] Noge, K.; Kato, M.; Mori, N.; Kataoka, M.; Tanaka, C.; Yamasue, Y.; Nishida, R.; Kuwahara, Y. Geraniol dehydrogenase, the key enzyme in biosynthesis of the alarm pheromone, from the astigmatid mite Carpoglyphus lactis (Acari: Carpoglyphidae) (2008), FEBS J., 275, 2807-2817.
[Bhandari 2010] Bhandari, J.; Fitzpatrick, A.H.; Crowell, D.N. Identification of a novel abscisic acid-regulated farnesol dehydrogenase from Arabidopsis thaliana (2010), Plant Physiol., 154, 1116-1127.
[Baker 1983] Baker, F.C.; MAuchamp, B.; Tsai, L.W.; Schooley, D.A. Farnesol and farnesal dehydrogenase(s) in corpora allata of the tobacco hornworm moth, Manduca sexta (1983), J. Lipid Res., 24, 1586-1594.